Pathway figure: An immunotherapeutic approach to decipher the role of long non-coding RNAs in cancer progression, resistance and epigenetic regulation of immune cells
Paper: An immunotherapeutic approach to decipher the role of long non-coding RNAs in cancer progression, resistance and epigenetic regulation of immune cells. Krishnapriya M. Varier, et al. J Exp Clin Cancer Res. 2021;40:242. PMC8305593, F1
Candidate Homo sapiens genes, from OCR of the figure and alias matching: TH, BCL2, MDM2, LCK, CD4, WDR5, STAT4, IFNG, IL4
Candidate Mus musculus genes, from OCR of the figure and alias matching: Th, Bcl2, Mdm2, Lck, Cd4, Wdr5, Stat4, Ifng, Il4

Caption: LncRNA mediated molecular pathways in T Cells. In CTLs and Th cells, due to TCR signalling, there may be a Ca2+ influx, which can activate calmodulin. This promotes deacetylation of NILKA promoter, causing nuclear translocation of p300 inhibiting NF-kB pathway and activating AICD. In CD8+ cells, Lnc-NEAT1 regulates miR-155p mediated Tim-3 activation. While binding of Lnc-Tim-3 to Tim-3 protein inhibit Lck/NFAT1/AP-1 pathway and permit the localisation of Bat-3 towards p300 mediated activation of RelA and p53. In Th1 cells, EZH2 binds to LSD1, causing nuclear localization of EZH2, which inactivates transcription of MAF-4 gene by recruiting Linc-MAF-4 and H3K27 trimethylation of the promotor. In CD4+/CD8+ cells, Lnc-NeST and Lnc-HOTTIP binds to WDR5 protein of SET/MLL/WRD5 complex. The NeST can even recruit STAT to WDR5 through methylation. STAT4, thus gets localised to nucleus causing activation of IFN gamma pathways
